MNXR175714: R527-RXN.c

Reaction: dichloromethane (MNXM3262) = chloromethane (MNXM5084) + chloride (MNXM735978)
Not balanced or not checked.
Compounds:
- dichloromethane (MNXM3262; chebi:15767), CH2Cl2, charge 0, SMILES [H]C([H])(Cl)Cl
- chloromethane (MNXM5084; chebi:36014), CH3Cl, charge 0, SMILES [H]C([H])([H])Cl
- chloride (MNXM735978; chebi:17996), Cl, charge -1, SMILES [Cl-]

The same reaction in each source database:
- ModelSEED rxn20736 (R527-RXN.c): H+ + Dichloromethane = Cl- + Methyl chloride
